Relations of Homo sapiens DEGS1 in KEGG, through Pathway Commons
The pairs below are inferred automatically from reactions and complexes. Any citations are for those, not for the pair itself.

DEGS1 catalyses a step that follows the step catalysed by CH25H; CHDH; FADS2; RETSAT; SCD5; SRD5A3.
DEGS1 catalyses a step that precedes the step catalysed by CH25H; CHDH; FADS2; RETSAT; SCD5; SRD5A3.